RHEA:74231: L-threonyl-tRNA(Val) + H2O = tRNA(Val) + L-threonine

Left side:
- L-threonyl-tRNA(Val): GENERIC:18349; reactive part 3'-(L-threonyl)adenylyl group (CHEBI:78534)
- H2O [water]: CHEBI:15377; formula H2O, charge 0; SMILES O
Right side:
- tRNA(Val): GENERIC:9672; reactive part AMP 3'-end residue (CHEBI:78442)
- L-threonine [L-threonine zwitterion]: CHEBI:57926; formula C4H9NO3, charge 0; SMILES C[C@@H](O)[C@H]([NH3+])C(=O)[O-]
Reaction SMILES (left to right): *P(=O)([O-])OC[C@H]1O[C@@H](N2C=NC3=C2N=CN=C3N)[C@H](O)[C@@H]1OC(=O)[C@@H](N)[C@@H](C)O.[H]O[H]>>*P(=O)([O-])OC[C@H]1O[C@@H](N2C=NC3=C(N)N=CN=C32)[C@H](O)[C@@H]1O.C[C@@H](O)[C@H]([NH3+])C(=O)[O-]
Status: approved, chemically balanced.

Enzymes curated in Swiss-Prot (2 proteins, 2 organisms):
- Escherichia coli (strain K12): proXp-y, Multifunctional Ser/Thr-tRNA deacylase ProXp-y (P64483; physiological direction left-to-right; experimental; PMID:25918376)
- Escherichia coli O157:H7: proXp-y, Multifunctional Ser/Thr-tRNA deacylase ProXp-y (P64484; physiological direction left-to-right; by similarity)

Literature: PMID:25918376
